# TRIP12 (thyroid hormone receptor interactor 12)

Organism: Homo sapiens
Source: CollecTRI2
Regulator class: candidate transcription cofactor
Content: signed links from curated resources and from text mining of abstracts (ExTRI2); counts in brackets are statements of an increase or a decrease

Activated targets (2):
- CDKN2A (cyclin dependent kinase inhibitor 2A): ExTRI2; PMID 22028794, 35767594
- EZH2 (enhancer of zeste 2 polycomb repressive complex 2 subunit): ExTRI2; PMID 38031139

Repressed targets (14):
- BRCA1 (BRCA1 DNA repair associated): ExTRI2; PMID 22884692
- IL1B (interleukin 1 beta): ExTRI2; PMID 37474493
- MYH7 (myosin heavy chain 7): ExTRI2; PMID 23663701
- NAE1 (NEDD8 activating enzyme E1 subunit 1): ExTRI2; PMID 18627766
- SNCA (synuclein alpha): ExTRI2; PMID 34644545
- MYH4 (myosin heavy chain 4): ExTRI2; PMID 23663701
- PTF1A (pancreas associated transcription factor 1a): ExTRI2 (0 up, 3 down); PMID 25355311
- CUL1 (cullin 1): ExTRI2; PMID 18627766
- PDCD1 (programmed cell death 1): ExTRI2; PMID 34326168
- RNF168 (ring finger protein 168): ExTRI2; PMID 22884692, 27425591
- TP53BP1 (tumor protein p53 binding protein 1): ExTRI2; PMID 22884692, 27800609
- SOX6 (SRY-box transcription factor 6): ExTRI2 (0 up, 2 down); PMID 23663701
- FBXW7 (F-box and WD repeat domain containing 7): ExTRI2 (0 up, 2 down); PMID 36672454, 33824312
- GBA1 (glucosylceramidase beta 1): ExTRI2; PMID 34644545

Targets with no sign in the literature, given a negative sign by the database's default rules (5):
- CHEK1 (checkpoint kinase 1): ExTRI2; PMID 27800609
- MYC (MYC proto-oncogene, bHLH transcription factor): ExTRI2; PMID 36639831
- NUDT21 (nudix hydrolase 21): ExTRI2; PMID 37785040, 37999979
- PARP1 (poly(ADP-ribose) polymerase 1): ExTRI2; PMID 32755579
- TP53 (tumor protein p53): ExTRI2; PMID 27800609
